Caption: Fungal shikimate pathway. Aro1p EC 2.5.1.19, EC 4.2.1.10, EC 4.2.3.4, EC 1.1.1.25, EC 2.7.1.71 pentafunctional AROM polypeptide; Aro2p EC 4.2.3.5 chorismate synthase; Aro3p, Aro4p EC 2.5.1.54 3-deoxy-7-phosphoheptulonate synthase; Aro7p EC 5.4.99.5 chorismate mutase; Aro8p, Aro9p EC 2.6.1.57, EC 2.6.1.39 aromatic amino acid/2-aminoadipate transaminase; Pha2p EC 4.2.1.51 prephenate dehydratase; Trp1p EC 5.3.1.24 phosphoribosylanthranilate isomerase; Trp2p EC 4.1.3.27 anthranilate synthase; Trp3p EC 4.1.1.48 indole-3-glycerol-phosphate synthase; Trp4p EC 2.4.2.18 anthranilate phosphoribosyltransferase; Trp5p EC 4.2.1.20 tryptophan synthase; Tyr1p EC 1.3.1.13 prephenate dehydrogenase (NADP(+)). On the base of (Caspi et al. )
Paper: Molecular targets for antifungals in amino acid and protein biosynthetic pathways. Aleksandra Kuplińska, et al. Amino Acids. 2021;53(7):961-991. PMC8241756, F7
Pathway figure: Molecular targets for antifungals in amino acid and protein biosynthetic pathways
